Left side:
- L-leucyl-tRNA(Leu): GENERIC:9622; reactive part 3'-(L-leucyl)adenylyl group (CHEBI:78494)
- acetyl-CoA [acetyl-CoA(4−)]: CHEBI:57288; formula C23H34N7O17P3S, charge -4; SMILES CC(=O)SCCNC(=O)CCNC(=O)[C@H](O)C(C)(C)COP(=O)([O-])OP(=O)([O-])OC[C@H]1O[C@@H](n2cnc3c(N)ncnc32)[C@H](O)[C@@H]1OP(=O)([O-])[O-]
Right side:
- N-acetyl-L-leucyl-tRNA(Leu): GENERIC:19802; reactive part 3'-(N-acetyl-L-leucyl)adenylyl residue (CHEBI:232065)
- CoA [coenzyme A(4−)]: CHEBI:57287; formula C21H32N7O16P3S, charge -4; SMILES CC(C)(COP(=O)([O-])OP(=O)([O-])OC[C@H]1O[C@@H](n2cnc3c(N)ncnc32)[C@H](O)[C@@H]1OP(=O)([O-])[O-])[C@@H](O)C(=O)NCCC(=O)NCCS
- H(+) [hydron]: CHEBI:15378; formula H, charge 1; SMILES [H+]
Reaction SMILES (left to right): *P(=O)([O-])OC[C@H]1O[C@@H](N2C=NC3=C(N)N=CN=C32)[C@H](O)[C@@H]1OC(=O)[C@@H]([NH3+])CC(C)C.CC(=O)SCCNC(=O)CCNC(=O)[C@H](O)C(C)(C)COP(=O)([O-])OP(=O)([O-])OC[C@H]1O[C@@H](N2C=NC3=C2N=CN=C3N)[C@H](O)[C@@H]1OP(=O)([O-])[O-]>>*P(=O)([O-])OC[C@H]1O[C@@H](N2C=NC3=C(N)N=CN=C32)[C@H](O)[C@@H]1OC(=O)[C@H](CC(C)C)NC(C)=O.CC(C)(COP(=O)([O-])OP(=O)([O-])OC[C@H]1O[C@@H](N2C=NC3=C2N=CN=C3N)[C@H](O)[C@@H]1OP(=O)([O-])[O-])[C@@H](O)C(=O)NCCC(=O)NCCS.[H+]
Status: approved, chemically balanced.

Enzymes curated in Swiss-Prot (1 proteins, 1 organisms):
- Salmonella enteritidis: tacT2, tRNA-acetylating toxin 2 (P0DXX5; experimental; PMID:29777131)

Literature: PMID:29777131

These participants make up RHEA:82051: L-leucyl-tRNA(Leu) + acetyl-CoA = N-acetyl-L-leucyl-tRNA(Leu) + CoA + H(+)
Specific form of: L-alpha-aminoacyl-tRNA + acetyl-CoA = N-acetyl-L-alpha-aminoacyl-tRNA + CoA + H(+) (RHEA:82059)
